Compound: (-)-alpha-Cedrene
KEGG compound C22909

Properties
  Formula: C15H24
  Exact mass: 204.1878
  Mol weight: 204.35

Reactions
  2-cis,6-trans-Farnesyl diphosphate <=> (-)-alpha-Cedrene + Diphosphate (R13311, EC 4.2.3.227)

Cross-references
  PubChem: 497620260
